Regulated entity: CDCA3
Type: protein
Organism: Homo sapiens
Identifier: Q99618
Protein name: Cell division cycle-associated protein 3

Curated causal relations that act on it:
1. CDC14B (Dual specificity protein phosphatase CDC14B) up-regulates CDCA3 by dephosphorylation.
  Evidence (PMID 18662541; Homo sapiens): The phosphatase cdc14b translocates from the nucleolus to the nucleoplasm and induces the activation of the ubiquitin ligase apc/ccdh1